EC 2.1.1.228: tRNA (guanine37-N1)-methyltransferase (BRENDA) (part 5 of 7)
Reaction: S-adenosyl-L-methionine + guanine37 in tRNA = S-adenosyl-L-homocysteine + N1-methylguanine37 in tRNA

Function (continued):
- evolution (archaeal Trm5a, a member of the archaeal Trm5a/b/c family of enzymes involved in the biosynthesis of the wyosine derivatives, division of the family aTrm5 into three subfamilies aTrm5a (further divided into Taw21 and Taw22 which are monofunctional and bifunctional aTrm5a), aTrm5b, and aTrm5c. While the enzymes belonging to these subfamilies do not significantly differ in their AdoMet-binding site, small differences have been observed within the NPPY motif, which, in certain amino-methyltransferases, is involved in the positioning of the target nitrogen atom. In contrast, the N-terminal sequences of the aforementioned enzymes differ substantially, e.g. a small conservative domain called D1 is present in aTrm5b and aTrm5c but absent in most of the aTrm5a proteins. Evolution of tRNAPhe:imG2 methyltransferases involved in the biosynthesis of wyosine derivatives in Archaea. Amino acid sequence alignment of Trm5a/b/c family of proteins. Monofunctional and bifunctional aTrm5a enzymes, overview); Nanoarchaeum equitans [Urbonavicius 2016]
- evolution (archaeal Trm5a, a member of the archaeal Trm5a/b/c family of enzymes involved in the biosynthesis of the wyosine derivatives, division of the family aTrm5 into three subfamilies aTrm5a (further divided into Taw21 and Taw22 which are monofunctional and bifunctional aTrm5a), aTrm5b, and aTrm5c. While the enzymes belonging to these subfamilies do not significantly differ in their AdoMet-binding site, small differences have been observed within the NPPY motif, which, in certain amino-methyltransferases, is involved in the positioning of the target nitrogen atom. In contrast, the N-terminal sequences of the aforementioned enzymes differ substantially, e.g. a small conservative domain called D1 is present in aTrm5b and aTrm5c but absent in most of the aTrm5a proteins. Evolution of tRNAPhe:imG2 methyltransferases involved in the biosynthesis of wyosine derivatives in Archaea. Amino acid sequence alignment of Trm5a/b/c/ family of proteins. Monofunctional and bifunctional aTrm5a enzymes, overview); Pyrococcus abyssi [Urbonavicius 2016]
- evolution (at least 5 classes (class I-V) of structurally distinct AdoMet-dependent methyltransferases have been identified. Trm5 belongs to the class I tRNA methyl transferases. Trm5 is an active monomer that uses the class I-fold. Methanococcus jannaschii MjTrm5 is homologous to human Trm5); Homo sapiens [Hou 2015]
- evolution (at least 5 classes (class I-V) of structurally distinct AdoMet-dependent methyltransferases have been identified. Trm5 belongs to the class I tRNA methyl transferases. Trm5 is an active monomer that uses the class I-fold. MjTrm5 is homologous to human Trm5); Methanocaldococcus jannaschii [Hou 2015]
- evolution (at least 5 classes (class I-V) of structurally distinct AdoMet-dependent methyltransferases have been identified. TrmD belongs to the class IV tRNA methyl transferases. TrmD is an obligated dimer that uses the class IV-fold for AdoMet binding. EcTrmD is homologous to Haemophilus influenza TrmD); Escherichia coli [Hou 2015]
- evolution (at least 5 classes (class I-V) of structurally distinct AdoMet-dependent methyltransferases have been identified. TrmD belongs to the class IV tRNA methyl transferases. TrmD is an obligated dimer that uses the class IV-fold for AdoMet binding. Escherichia coli EcTrmD is homologous to Haemophilus influenza TrmD); Haemophilus influenzae [Hou 2015]
- evolution (during the evolutionary process, some euryarchaeota like Thermococcus and Pyrococcus preserved both the trm5 genes from the crenarchaeal origin as well as the native copy, but others apparently lost the latter. Phylogenetic distribution analyses of trm5 homologues in archaeal genomes allow the identification of three archaeal Trm5 (aTrm5) subfamilies: Trm5a, Trm5b, and Trm5c. Trm5b refers to the native form, while Trm5a refers to the crenarchaeal origin, and Trm5c to other members with divergent Trm5 sequences11. The three Trm5s differ substantially in primary sequences); Pyrococcus abyssi [Wang 2016]
- evolution (in the bacterial domain, the biosynthesis of m1G37 is catalyzed by the tRNA methyltransferase TrmD, whereas in the eukaryotic and archaeal domains, it is catalyzed by Trm5. While both TrmD and Trm5 perform the same methyl transfer reaction, using S-adenosyl methionine (AdoMet) as the methyl donor, they are fundamentally different in structure, where TrmD is a member of the SpoU-TrmD family and Trm5 is a member of the Rossmann-fold family. TrmD and Trm5 also differ in virtually all aspects of the reaction mechanism); Escherichia coli, Saccharomyces cerevisiae, Salmonella enterica subsp. enterica serovar Typhimurium [Hou 2019]
- evolution (phylogenetic analyses revealed that the archaeal Trm5s can be grouped into three categories: Trm5a, Trm5b, and Trm5c, which all perform the N1-methylation of tRNAPhe G37. Trm5a exists in all crenarchaea. On the other hand, Trm5b is ubiquitously found in euryarchaeota, and is regarded as the original Trm5. Trm5c can be originated from euryarchaeota by horizontal gene transfer and exists in two crenarchaeal orders. In addition, both aTrm5b and aTrm5c contain an N-terminal domain named D1, which is responsible for the G19:C56 base pair recognition but may be absent from most aTrm5as. Despite the differences at the N-termini, all Trm5s have the Rossmann fold at the C-termini for catalysis, with the consensus NPPY motif located in the fourth beta-strand. The motif is known to position the nitrogen atom of G37 from the substrate, but specific sequences may vary from this consensus. Structure comparison of Methanococcus jannaschii MjTrm5b and PaTrm5b, overview); Pyrococcus abyssi [Wu 2017]
- evolution (tRNA (m1G37) methyltransferase (TrmD), a member of the SpoU-TrmD (SPOUT) RNA methyltransferase family); Mycobacteroides abscessus [Whitehouse 2019]
- evolution (the N1-atom of guanosine at position 37 in transfer RNA (tRNA) is methylated by tRNA methyltransferase 5 (Trm5) in eukaryotes and archaea, and by tRNA methyltransferase D (TrmD) in bacteria. Trm5 and TrmD have completely distinct origins, and therefore bear different tertiary folds. Enzyme structure and function analysis and comparisons of Pyrococcus abyssi and Methanocaldococcus jannaschii Trm5 enzymes with Escherichia coli and Haemophilus influenzae TrmD enzymes, overview. TrmD requires not only G37 but also G36 as a substrate tRNA sequence, and the nine-base pair RNA duplex consisting of the anticodon and D stems with the anticodon loop can serve as its minimum substrate. In contrast, Trm5 requires G37 together with the entire tRNA structure. Enzyme TrmD belongs to the class IV methyltransferases); Haemophilus influenzae [Goto-Ito 2017]
- evolution (the N1-atom of guanosine at position 37 in transfer RNA (tRNA) is methylated by tRNA methyltransferase 5 (Trm5) in eukaryotes and archaea, and by tRNA methyltransferase D (TrmD) in bacteria. Trm5 and TrmD have completely distinct origins, and therefore bear different tertiary folds. Enzyme structure and function analysis and comparisons of Pyrococcus abyssi and Methanocaldococcus jannaschii Trm5 enzymes with Escherichia coli and Haemophilus influenzae TrmD enzymes, overview. TrmD requires not only G37 but also G36 as a substrate tRNA sequence, and the nine-base pair RNA duplex consisting of the anticodon and D stems with the anticodon loop can serve as its minimum substrate. In contrast, Trm5 requires G37 together with the entire tRNA structure. Enzyme TrmD belongs to the class IV methyltransferases.); Escherichia coli [Goto-Ito 2017]
- evolution (the N1-atom of guanosine at position 37 in transfer RNA (tRNA) is methylated by tRNA methyltransferase 5 (Trm5) in eukaryotes and archaea, and by tRNA methyltransferase D (TrmD) in bacteria. Trm5 and TrmD have completely distinct origins, and therefore bear different tertiary folds. Enzyme structure and function analysis and comparisons of Pyrococcus abyssi and Methanocaldococcus jannaschii Trm5 enzymes with Escherichia coli and Haemophilus influenzae TrmD enzymes, overview. TrmD requires not only G37 but also G36 as a substrate tRNA sequence, and the nine-base pair RNA duplex consisting of the anticodon and D stems with the anticodon loop can serve as its minimum substrate. In contrast, Trm5 requires G37 together with the entire tRNA structure. Phylogenetic analyses reveals that the archaeal Trm5s can be classified into three categories: Trm5a, Trm5b, and Trm5c. Trm5a, Trm5b, and Trm5c all perform the N1-methylation of tRNA G37. Enzyme Trm5 belongs to the class I methyltransferases. The Methanocaldococcus jannaschii Trm5b residues involved in the G19:C56 recognition are not conserved in Pyroccocus abyssi Trm5a); Methanocaldococcus jannaschii [Goto-Ito 2017]
- evolution (the N1-atom of guanosine at position 37 in transfer RNA (tRNA) is methylated by tRNA methyltransferase 5 (Trm5) in eukaryotes and archaea, and by tRNA methyltransferase D (TrmD) in bacteria. Trm5 and TrmD have completely distinct origins, and therefore bear different tertiary folds. Enzyme structure and function analysis and comparisons of Pyrococcus abyssi and Methanocaldococcus jannaschii Trm5 enzymes with Escherichia coli and Haemophilus influenzae TrmD enzymes, overview. TrmD requires not only G37 but also G36 as a substrate tRNA sequence, and the nine-base pair RNA duplex consisting of the anticodon and D stems with the anticodon loop can serve as its minimum substrate. In contrast, Trm5 requires G37 together with the entire tRNA structure. Phylogenetic analyses reveals that the archaeal Trm5s can be classified into three categories: Trm5a, Trm5b, and Trm5c. Trm5a, Trm5b, and Trm5c all perform the N1-methylation of tRNA G37. In addition to the methylation of the N1-atom of guanosine, Trm5a catalyzes the methylation of the C7-atom of 4-demethylwyosine, which is the intermediate of the wyosine derivatives found at position 37 of archaeal tRNAPhe. Enzyme Trm5 belongs to the class I methyltransferases. The Methanocaldococcus jannaschii Trm5b residues involved in the G19:C56 recognition are not conserved in Pyroccocus abyssi Trm5a); Pyrococcus abyssi [Goto-Ito 2017]
- evolution (the TrmD knot is closely related to the trefoil-knot in SpoU methyl transferases, which catalyze 2'-O-methylation to RNA ribose for wide-ranging activities. In virtually all aspects of the methyl transfer reaction, TrmD is distinct from related Trm5); Haemophilus influenzae [Christian 2016]
- evolution (the dedication of Mg2+ to rate enhancement separates TrmD from O- and N6-methyl transferases. TrmD shows the topologically knotted protein fold); Escherichia coli [Sakaguchi 2014]
- evolution (the deep trefoil knot architecture is unique to the SpoU and tRNA methyltransferase D (TrmD) (SPOUT) family of methyltransferases (MTases) in all three domains of life); Haemophilus influenzae, Thermotoga maritima [Ito 2015]
- evolution (the enzyme TrmD belongs to the 2'-O-methyltransferase family, previously SpoU family of enzymes, conserved motifs in the TrmH (SpoU) and TrmD families, overview. Comparisons of topological knot structures in TrmH (SpoU) and TrmD. AdoMet-dependent enzymes can be divided into more than five classes according to the structure of their catalytic domain. Most methyltransferases have a Rossman fold catalytic domain and are classified as class I enzymes. In contrast, members of SPOUT RNA methyltransferase superfamily are classified as class IV enzymes, whose catalytic domain forms a deep trefoil (topological) knot. TrmD from Aquifex aeolicus belongs to the m1G37 methyltransferases); Aquifex aeolicus [Hori 2017]
- evolution (the enzyme TrmD belongs to the 2'-O-methyltransferase family, previously SpoU family of enzymes, conserved motifs in the TrmH (SpoU) and TrmD families, overview. Comparisons of topological knot structures in TrmH (SpoU) and TrmD. AdoMet-dependent enzymes can be divided into more than five classes according to the structure of their catalytic domain. Most methyltransferases have a Rossman fold catalytic domain and are classified as class I enzymes. In contrast, members of SPOUT RNA methyltransferase superfamily are classified as class IV enzymes, whose catalytic domain forms a deep trefoil (topological) knot. TrmD from Escherichia coli belongs to the m1G37 methyltransferases); Escherichia coli [Hori 2017]
- evolution (the enzyme TrmD belongs to the 2'-O-methyltransferase family, previously SpoU family of enzymes, conserved motifs in the TrmH (SpoU) and TrmD families, overview. Comparisons of topological knot structures in TrmH (SpoU) and TrmD. AdoMet-dependent enzymes can be divided into more than five classes according to the structure of their catalytic domain. Most methyltransferases have a Rossman fold catalytic domain and are classified as class I enzymes. In contrast, members of SPOUT RNA methyltransferase superfamily are classified as class IV enzymes, whose catalytic domain forms a deep trefoil (topological) knot. TrmD from Haemophilus influenzae belongs to the m1G37 methyltransferases); Haemophilus influenzae [Hori 2017]
- evolution (the enzyme shows strong homology to members of the class I-like methyltransferase superfamily); Homo sapiens [Powell 2015]
- malfunction (Arabidopsis attrm5a mutants are dwarfed and have short filaments, which leads to reduced seed setting. Proteomics data indicate differences in the abundance of proteins involved in photosynthesis, ribosome biogenesis, oxidative phosphorylation and calcium signalling. Levels of phytohormone auxin and jasmonate are reduced in attrm5a mutant, as well as expression levels of genes involved in flowering, shoot apex cell fate determination, and hormone synthesis and signalling. Taken together, loss-of-function of AtTrm5a impaires m1G and m1I methylation and leads to aberrant protein translation, disturbed hormone homeostasis and developmental defects in Arabidopsis plants); Arabidopsis thaliana [Jin 2019]
- malfunction (Lack of m1G37 promotes the tRNA to make +1-frameshifts in a fast mechanism during tRNA translocation from the A- to the P-site on the ribosome, and also in a much slower mechanism during tRNA stalling on the P-site next to an empty A-site); Escherichia coli [Hou 2019]
- malfunction (Truncation of the N-terminal D1 domain leads to reduced tRNA binding as well as the methyltransfer activity of PaTrm5b); Pyrococcus abyssi [Wu 2017]
- malfunction (deletion of the D1 domain greatly reduces the affinity and activity of PaTrm5a toward its RNA substrate); Pyrococcus abyssi [Wang 2017]
- malfunction (downregulation of TRM5 by RNAi leads to the expected disappearance of m1G37, but with little effect on cytoplasmic translation. Lack of m1G37 does not globally affect cytosolic translation. On the contrary, lack of TRM5 causes a marked growth phenotype and a significant decrease in mitochondrial functions, including protein synthesis); Trypanosoma brucei brucei [Paris 2013]
- malfunction (efficiency or accuracy of mitochondrial protein synthesis is decreased in cells lacking m1G37 methylation of mitochondrial tRNAs); Saccharomyces cerevisiae [Lee 2007]
- malfunction (elimination of TrmD increases protein synthesis frameshifts and causes cell death); Haemophilus influenzae [Christian 2016]
- malfunction (mutations in TRMT5 are associated with the hypomodification of a guanosine residue at position 37 (G37) of mitochondrial tRNA, this hypomodification is particularly prominent in skeletal muscle. The patients show lactic acidosis and evidence of multiple mitochondrial respiratory-chain-complex deficiencies in skeletal muscle); Homo sapiens [Powell 2015]
- malfunction (mutations in the TrmD knot block this intramolecular signaling and decrease the synthesis of m1G37-tRNA, prompting ribosomes to +1-frameshifts and premature termination of protein synthesis. Ribosome frameshifting in the absence of TrmD, overview); Aquifex aeolicus, Escherichia coli, Salmonella enterica subsp. enterica serovar Typhimurium, Haemophilus influenzae [Hou 2017]
- malfunction (structure-guided mutational analysis of HsTrm5 in comparison to the archaeal enzyme from Methanococcus jannaschii, MjTrm5, overview. Validation of the MjTrm5 ternary structure as a useful model for HsTrm5); Homo sapiens [Christian 2013]
- malfunction (substitutions of individual conservative amino acids of Pyrococcus abyssi Taw22 (P260N, E173A, and R174A) have a differential effect on the formation of m1G/imG2, while replacement of R134, F165, E213, and P262 with alanine abolishes the formation of both derivatives of G37); Pyrococcus abyssi, Nanoarchaeum equitans [Urbonavicius 2016]
- malfunction (the tRNA mutations, that disrupt the G19:C56 base pair, reduce the activity of full-length Trm5 at 70°C by enhancing the KM values but maintaining the kcat values. The Trm5 mutant with alanine substitutions of the D1 residues, that interact with the tRNA outer corner, has a higher KM value than the wild-type Trm5); Methanocaldococcus jannaschii, Pyrococcus abyssi [Goto-Ito 2017]
- malfunction (the ts phenotype of an essential gene mutation S88L in gene trmD can be closely linked to the catalytic defect of the gene product); Escherichia coli [Masuda 2013]
- metabolism (a hypertension-associated mitochondrial DNA mutation introduces an m1G37 mutation 4435A->G into human mitochondrial tRNAMet, altering its structure and function, phenotype and pathogenic molecular mechanism, overview. The mutation affects a highly conserved adenosine at position 37, 3' adjacent to the tRNA's anticodon, which is important for the fidelity of codon recognition and stabilization. Defective nucleotide modifications of mitochondrial tRNAs are associated with several human diseases. Trm5 is one of the tRNA (m1G37)-methyltransferases that catalyzes the identical tRNA modification, m1G37); Methanocaldococcus jannaschii [Zhou 2018]
- metabolism (putative enzymatic pathway leading to the formation of wyosine derivatives in Archaea); Pyrococcus abyssi, Nanoarchaeum equitans [Urbonavicius 2016]
- metabolism (the enzyme is part of the The biosynthetic pathway of mimG in Pyrococcus abyssi, overview. In archaea, G37 hypermodification in tRNAPhe leads to wyosine derivatives. They are important in reading-frame maintenance during protein synthesis, while the absence of such modifications results in elevated error rates in +1 frame-shifting. Among the modification products, 7-methylwyosine (mimG) is perhaps the earliest and minimalist version of the wyosine derivatives unique to some archaea, and 4-demethylwyosine (imG-14), isowyosine (imG2) have also been identified as intermediates along the pathway. The first biosynthetic step of mimG is the formation of m1G37, catalysed by the S-adenosine-L-methionine (SAM)-dependent tRNA methyltransferase named Trm5, which belongs to class-I methyltransferases. The second step is the complex radical-mediated formation of imG-14, catalyzed by the radical SAM enzyme Taw1. The Trm5 enzyme from the archaeon Pyrococcus abyssi (PaTrm5a) also catalyzes the methylation of C7 on imG-14 to produce imG2 (EC 2.1.1.282), which is further methylated on the N4 position of the imidazo-purine ring by Taw3 to form mimG); Pyrococcus abyssi [Wang 2016]
- metabolism (the wyosine hypermodification found exclusively at G37 of tRNAPhe in eukaryotes and archaea is a very complicated process involving multiple steps and enzymes, and the derivatives are essential for the maintenance of the reading frame during translation. In the archaea Pyrococcus abyssi, two key enzymes from the Trm5 family, named PaTrm5a and PaTrm5b respectively, start the process by forming N1-methylated guanosine (m1G37). In addition, PaTrm5a catalyzes the further methylation of C7 on 4-demethylwyosine (imG-14) to produce isowyosine (imG2) at the same position (cf. EC 2.1.1.282)); Pyrococcus abyssi [Wu 2017]
- physiological function (S-adenosyl-L-methionine-dependent methyl transfer in one of the most crucial posttranscriptional modifications to tRNA); Escherichia coli [Sakaguchi 2014]
- physiological function (TRM5 is responsible for m1G37 formation, m1G37 formation in mitochondria is important for respiration, and TbTRM5 is important for mitochondrial protein synthesis and biogenesis. Mitochondrial TRM5 may be needed to mature unmethylated tRNAs that reach the mitochondria and that can pose a problem for translational fidelity, lack of import specificity between some fully matured and potentially defective tRNA species); Trypanosoma brucei brucei [Paris 2013]
- physiological function (TrmD catalyzes the transfer of a methyl group from S-adenosyl methionine (SAM) to the N1 position of guanosine 37 in bacterial tRNA when preceded by another guanosine in the sequence. The addition of this marker immediately adjacent to the anticodon acts to improve reading frame maintenance on the ribosome, preventing frameshift errors that would result in truncated and inactive peptides. TrmD is essential for growth in a range of bacterial species from Staphylococcus aureus and Pseudomonas aeruginosa to mycobacteria, including Mycobacterium tuberculosis (Mtb) and Mycobacterium abscessus (Mab)); Mycobacteroides abscessus [Whitehouse 2019]
- physiological function (among various RNA types, tRNA is the most frequently modified type. One such modification in tRNAPhe is the methylation at N1 of G37 (m1G37), which is conserved among all three domains of life. The presence of m1G37 allows effective and rapid aminoacylation of certain archaeal tRNA species by cognate aminoacyl-tRNA synthetases, and prevents misacylation by noncognate aminoacyl-tRNA synthetases, as well as +1 frameshift during translation on the ribosome); Pyrococcus abyssi [Wu 2017]
- physiological function (bacterial tRNA (guanine37-N1)-methyltransferase (TrmD) catalyzes methyl transfer from S-adenosyl-L-methionine (SAM) to the guanine N1 at nucleotide position 37 in a subset of bacterial tRNA isoacceptors and has proven to be an essential enzyme in most bacterial species); Staphylococcus aureus, Pseudomonas aeruginosa, Mycobacterium tuberculosis [Zhong 2019b]
- physiological function (enzyme TrmD catalyzes the transfer of methyl group from AdoMet to N1-atom of G37 in tRNA to form m1G37); Aquifex aeolicus, Escherichia coli, Haemophilus influenzae [Hori 2017]
- physiological function (he N1-atom of guanosine at position 37 in transfer RNA (tRNA) is methylated by tRNA methyltransferase 5 (Trm5) in eukaryotes and archaea, and by tRNA methyltransferase D (TrmD) in bacteria. The resultant modified nucleotide m1G37 positively regulates the aminoacylation of the tRNA, and simultaneously functions to prevent the +1 frameshift on the ribosome); Methanocaldococcus jannaschii, Haemophilus influenzae, Escherichia coli [Goto-Ito 2017]
- physiological function (he N1-atom of guanosine at position 37 in transfer RNA (tRNA) is methylated by tRNA methyltransferase 5 (Trm5) in eukaryotes and archaea, and by tRNA methyltransferase D (TrmD) in bacteria. The resultant modified nucleotide m1G37 positively regulates the aminoacylation of the tRNA, and simultaneously functions to prevent the +1 frameshift on the ribosome. Enzyme Trm5a performs the N1-methylation of tRNA G37, but in addition it also catalyzes the methylation of the C7-atom of 4-demethylwyosine, which is the intermediate of the wyosine derivatives found at position 37 of archaeal tRNAPhe); Pyrococcus abyssi [Goto-Ito 2017]
- physiological function (in bacteria, TrmD is a methyl transferase that uses a knotted protein fold to catalyze methyl transfer from S-adenosyl methionine (AdoMet) to G37-tRNA. The product m1G37-tRNA is essential for life as a determinant to maintain protein synthesis reading-frame); Haemophilus influenzae [Christian 2016]
- physiological function (m1G37 tRNA methyltransferase TrmD catalyzes m1G formation at position 37 in many tRNA isoacceptors and is essential); Pseudomonas aeruginosa [Jaroensuk 2019]
- physiological function (methylation is to the G37 base on the 3' side of the anticodon to generate m1G37-tRNA suppresses frameshift errors during protein synthesis and is therefore essential for cell growth in all three domains of life. This methylation is catalyzed by TrmD in bacteria and by Trm5 in eukaryotes and archaea. Although TrmD and Trm5 catalyze the same methylation reaction, kinetic analysis reveal that these two enzymes are unrelated to each other and are distinct in their reaction mechanism. Both TrmD and Trm5 are essential for cell growth, because their reaction product m1G37 occurring on the 3' side of the tRNA anticodon is necessary to suppress +1-frameshift errors on the ribosome); Methanocaldococcus jannaschii, Haemophilus influenzae, Escherichia coli, Homo sapiens [Hou 2015]
- physiological function (methylation of G37 to form m1G acts to sterically block Watson-Crick base pairing and thereby both maintain an open loop conformation, by blocking base pairing with nucleotides elsewhere in the anticodon loop, and protect against frame shifting by preventing its interaction with the mRNA); Homo sapiens [Powell 2015]
- physiological function (methylation of guanine at position 37 in RNA is critical for bacterial growth, as this reaction is essential for preventing reading frame shifts during translation and therefore for maintaining the fidelity of protein synthesis. This methylation is catalyzed by the tRNA (guanine37-N1)-methyltransferase (TrmD). TrmD uses S-adenosyl-l-methionine (SAM) as a cofactor and transfers the methyl group to the N1 atom of G37 in tRNA. Bacterial tRNA (guanine37-N1)-methyltransferase (TrmD) plays important roles in translation. and is critical for growth of Pseudomonas aeruginosa); Pseudomonas aeruginosa [Li 2019a]
- physiological function (modification at guanine37 is important for maintaining the reading frame fidelity); Methanocaldococcus jannaschii [Christian 2006]
- physiological function (modified guanosine37 is adjacent to and 3' of the anticodon and is essential for the maintenance of the correct reading frame during translation); Haemophilus influenzae [Ahn 2003]
- physiological function (modified nucleosides on tRNA are critical for decoding processes and protein translation. tRNAs can be modified through 1-methylguanosine (m1G) on position 37, a function mediated by Trm5 homologues. Enzyme AtTrm5a catalyses 1-methylguanosine and 1-methylinosine formation on tRNAs and is important for vegetative and reproductive growth in Arabidopsis thaliana. The importance of m1G37 is highlighted by its direct function in the decoding process); Arabidopsis thaliana [Jin 2019]
- physiological function (tRNA methyltransferase Trm5 catalyses the transfer of a methyl group from S-adenosyl-L-methionine to G37 in eukaryotes and archaea. The N1-methylated guanosine is the product of the initial step of the wyosine hypermodification, which is essential for the maintenance of the reading frame during translation. As a unique member of this enzyme family, Trm5a from Pyrococcus abyssi (PaTrm5a) catalyses not only the methylation of N1, but also the further methylation of C7 on 4-demethylwyosine at position 37 to produce isowyosine); Pyrococcus abyssi [Wang 2016]
- physiological function (the N1-methylation of G37 on the 3'-side of the tRNA anticodon, generating m1G37, which as a single methylated nucleobase is not only essential for life but is also conserved in evolution present in all three domains of life. Codon-specific translation by m1G37 methylation of tRNA, mechanism, overview. Maintenance of protein synthesis reading frame by m1G37-tRNA. The maintenance of protein synthesis reading frame in normal cellular conditions is achieved with unexpectedly high fidelity. Due to the dependence on m1G37 for cell survival, Trm5 is required for growth in the single-cell eukaryote Saccharomyces cerevisiae, where it provides the important role of preventing mis-charging of tRNA); Saccharomyces cerevisiae [Hou 2019]
- physiological function (the N1-methylation of G37 on the 3'-side of the tRNA anticodon, generating m1G37, which as a single methylated nucleobase is not only essential for life but is also conserved in evolution present in all three domains of life. Codon-specific translation by m1G37 methylation of tRNA, mechanism, overview. Maintenance of protein synthesis reading frame by m1G37-tRNA. The maintenance of protein synthesis reading frame in normal cellular conditions is achieved with unexpectedly high fidelity. Due to the dependence on m1G37 for cell survival, TrmD is required for growth in several bacterial species, including Escherichia coli and Salmonella); Escherichia coli, Salmonella enterica subsp. enterica serovar Typhimurium [Hou 2019]
- physiological function (the m1G37 modification prevents tRNA frameshifts on the ribosome by assuring correct codon-anticodon pairings, and thus is essential for the fidelity of protein synthesis); Escherichia coli, Methanocaldococcus jannaschii [Christian 2007]
- physiological function (the m1G37 tRNA modification plays an important role in reading frame maintenance in mitochondrial protein synthesis); Saccharomyces cerevisiae [Lee 2007]
- physiological function (the m1G37-modified tRNA functions properly to prevent +1 frameshift errors on the ribosome); Haemophilus influenzae, Thermotoga maritima [Ito 2015]
- physiological function (the methyltransferase Trm5a from Pyrococcus abyssi (PaTrm5a) plays a key role in this hypermodification process in generating m1G37 (EC 2.1.1.228) and imG2 (EC 2.1.1.282), two products of the wyosine biosynthetic pathway, through two methyl transfers to distinct substrates); Pyrococcus abyssi [Wang 2017]
- physiological function (this protein is important for the maintenance of the correct reading frame during translation); Aquifex aeolicus [Liu 2003]
- physiological function (tricyclic wyosine derivatives are found at position 37 of eukaryotic and archaeal tRNAPhe. In Archaea, the intermediate imG-14 is targeted by three different enzymes that catalyze the formation of yW-86, imG, and imG2. Methyltransferase aTrm5a/Taw22 likely catalyzes two distinct reactions: N1-methylation of guanosine to yield m1G (EC 2.1.1.228), and C7-methylation of imG-14 to yield imG2 (EC 2.1.1.282)); Pyrococcus abyssi, Nanoarchaeum equitans [Urbonavicius 2016]

References:
[Ahn 2003] Ahn, H.J.; Kim, H.W.; Yoon, H.J.; Lee, B.I.; Suh, S.W.; Yang, J.K. Crystal structure of tRNA(m1G37)methyltransferase: insights into tRNA recognition (2003), EMBO J., 22, 2593-2603.
[Lee 2007] Lee, C.; Kramer, G.; Graham, D.E.; Appling, D.R. Yeast mitochondrial initiator tRNA is methylated at guanosine 37 by the Trm5-encoded tRNA (guanine-N1-)-methyltransferase (2007), J. Biol. Chem., 282, 27744-27753.
[Christian 2006] Christian, T.; Evilia, C.; Hou, Y.M. Catalysis by the second class of tRNA(m1G37) methyl transferase requires a conserved proline (2006), Biochemistry, 45, 7463-7473.
[Christian 2007] Christian, T.; Hou, Y.M. Distinct determinants of tRNA recognition by the TrmD and Trm5 methyl transferases (2007), J. Mol. Biol., 373, 623-632.
[Liu 2003] Liu, J.; Wang, W.; Shin, D.H.; Yokota, H.; Kim, R., Kim, S.H. Crystal structure of tRNA (m1G37) methyltransferase from Aquifex aeolicus at 2.6 A resolution: a novel methyltransferase fold (2003), Proteins, 53, 326-328.
[Powell 2015] Powell, C.A.; Kopajtich, R.; DSouza, A.R.; Rorbach, J.; Kremer, L.S.; Husain, R.A.; Dallabona, C.; Donnini, C.; Alston, C.L.; Griffin, H.; Pyle, A.; Chinnery, P.F.; Strom, T.M.; Meitinger, T.; Rodenburg, R.J.; Schottmann, G.; Schuelke, M.; Romain, N.; Haller, R.G.; Ferrero, I.; Haack, T.B.; Taylor, R.W.; Pr, P.r.o. TRMT5 mutations cause a defect in post-transcriptional modification of mitochondrial tRNA associated with multiple respiratory-chain deficiencies (2015), Am. J. Hum. Genet., 97, 319-328.
[Sakaguchi 2014] Sakaguchi, R.; Lahoud, G.; Christian, T.; Gamper, H.; Hou, Y.M. A divalent metal ion-dependent N1-methyl transfer to G37-tRNA (2014), Chem. Biol., 21, 1351-1360.
[Masuda 2013] Masuda, I.; Sakaguchi, R.; Liu, C.; Gamper, H.; Hou, Y.M. The temperature sensitivity of a mutation in the essential tRNA modification enzyme tRNA methyltransferase D (TrmD) (2013), J. Biol. Chem., 288, 28987-28996.
[Ito 2015] Ito, T.; Masuda, I.; Yoshida, K.; Goto-Ito, S.; Sekine, S.; Suh, S.W.; Hou, Y.M.; Yokoyama, S. Structural basis for methyl-donor-dependent and sequence-specific binding to tRNA substrates by knotted methyltransferase TrmD (2015), Proc. Natl. Acad. Sci. USA, 112, E4197-E4205.
[Christian 2013] Christian, T.; Gamper, H.; Hou, Y.M. Conservation of structure and mechanism by Trm5 enzymes (2013), RNA, 19, 1192-1199.
[Paris 2013] Paris, Z.; Horakova, E.; Rubio, M.A.; Sample, P.; Fleming, I.M.; Armocida, S.; Lukes, J.; Alfonzo, J.D. The T. brucei TRM5 methyltransferase plays an essential role in mitochondrial protein synthesis and function (2013), RNA, 19, 649-658.
[Wu 2017] Wu, J.; Jia, Q.; Wu, S.; Zeng, H.; Sun, Y.; Wang, C.; Ge, R.; Xie, W. The crystal structure of the Pyrococcus abyssi mono-functional methyltransferase PaTrm5b (2017), Biochem. Biophys. Res. Commun., 493, 240-245 .
[Li 2019a] Li, Y.; Zhong, W.; Koay, A.Z.; Ng, H.Q.; Nah, Q.; Wong, Y.H.; Hill, J.; Lescar, J.; Dedon, P.C.; Kang, C. Backbone resonance assignment for the full length tRNA-(N1G37) methyltransferase of Pseudomonas aeruginosa (2019), Biomol. NMR Assign., 13, 327-332 .
[Goto-Ito 2017] Goto-Ito, S.; Ito, T.; Yokoyama, S. Trm5 and TrmD two enzymes from distinct origins catalyze the identical tRNA modification, m1G37 (2017), Biomolecules, 7, 32 .
[Hori 2017] Hori, H. Transfer RNA methyltransferases with a SpoU-TrmD (SPOUT) fold and their modified nucleosides in tRNA (2017), Biomolecules, 7, E23 .
[Hou 2017] Hou, Y.; Matsubara, R.; Takase, R.; Masuda, I.; Sulkowska, J. TrmD A methyl transferase for tRNA methylation with m1G37 (2017), Enzymes, 41, 89-115 .
[Hou 2019] Hou, Y.; Masuda, I.; Gamper, H. Codon-specific translation by m1G37 methylation of tRNA (2019), Front. Genet., 10, 713 .
[Zhou 2018] Zhou, M.; Xue, L.; Chen, Y.; Li, H.; He, Q.; Wang, B.; Meng, F.; Wang, M.; Guan, M.X. A hypertension-associated mitochondrial DNA mutation introduces an m1G37 modification into tRNAMet, altering its structure and function (2018), J. Biol. Chem., 293, 1425-1438 .
[Whitehouse 2019] Whitehouse, A.J.; Thomas, S.E.; Brown, K.P.; Fanourakis, A.; Chan, D.S.; Libardo, M.D.J.; Mendes, V.; Boshoff, H.I.M.; Floto, R.A.; Abell, C.; Blundell, T.L.; Coyne, A.G. Development of inhibitors against Mycobacterium abscessus tRNA (m1G37) methyltransferase (TrmD) using fragment-based approaches (2019), J. Med. Chem., 62, 7210-7232 .
[Zhong 2019b] Zhong, W.; Pasunooti, K.K.; Balamkundu, S.; Wong, Y.H.; Nah, Q.; Gadi, V.; Gnanakalai, S.; Chionh, Y.H.; McBee, M.E.; Gopal, P.; Lim, S.H.; Olivier, N.; Buurman, E.T.; Dick, T.; Liu, C.F.; Lescar, J.; Dedon, P.C. Thienopyrimidinone derivatives that inhibit bacterial tRNA (guanine37-N1)-methyltransferase (TrmD) by restructuring the active site with a tyrosine-flipping mechanism (2019), J. Med. Chem., 62, 7788-7805 .
[Hou 2015] Hou, Y.M.; Masuda, I. Kinetic analysis of tRNA methyltransferases (2015), Methods Enzymol., 560, 91-116 .
[Christian 2016] Christian, T.; Sakaguchi, R.; Perlinska, A.; Lahoud, G.; Ito, T.; Taylor, E.; Yokoyama, S.; Sulkowska, J.; Hou, Y. Methyl transfer by substrate signaling from a knotted protein fold (2016), Nat. Struct. Mol. Biol., 23, 941-948 .
[Jin 2019] Jin, X.; Lv, Z.; Gao, J.; Zhang, R.; Zheng, T.; Yin, P.; Li, D.; Peng, L.; Cao, X.; Qin, Y.; Persson, S.; Zheng, B.; Chen, P. AtTrm5a catalyses 1-methylguanosine and 1-methylinosine formation on tRNAs and is important for vegetative and reproductive growth in Arabidopsis thaliana (2019), Nucleic Acids Res., 47, 883-898 .
[Urbonavicius 2016] Urbonavicius, J.; Rutkiene, R.; Lopato, A.; Tauraite, D.; Stankeviciute, J.; Aucynaite, A.; Kaliniene, L.; van Tilbeurgh, H.; Meskys, R. Evolution of tRNAPhe imG2 methyltransferases involved in the biosynthesis of wyosine derivatives in Archaea (2016), RNA, 22, 1871-1883 .
[Jaroensuk 2019] Jaroensuk, J.; Wong, Y.H.; Zhong, W.; Liew, C.W.; Maenpuen, S.; Sahili, A.E.; Atichartpongkul, S.; Chionh, Y.H.; Nah, Q.; Thongdee, N.; McBee, M.E.; Prestwich, E.G.; DeMott, M.S.; Chaiyen, P.; Mongkolsuk, S.; Dedon, P.C.; Lescar, J.; Fuangthong, M. Crystal structure and catalytic mechanism of the essential m1G37 tRNA methyltransferase TrmD from Pseudomonas aeruginosa (2019), RNA, 25, 1481-1496 .
[Wang 2017] Wang, C.; Jia, Q.; Zeng, J.; Chen, R.; Xie, W. Structural insight into the methyltransfer mechanism of the bifunctional Trm5 (2017), Sci. Adv., 3, e1700195 .
[Wang 2016] Wang, C.; Jia, Q.; Chen, R.; Wei, Y.; Li, J.; Ma, J.; Xie, W. Crystal structures of the bifunctional tRNA methyltransferase Trm5a (2016), Sci. Rep., 6, 33553 .